5'-O-dimethoxytrityl-N(4)-benzoyl-5-methyl-2'-deoxycytidine
Chlorocebus aethiops, Comparative Toxicogenomics Database, MeSH C513442

Effects on cell and tissue processes:
- 5'-O-dimethoxytrityl-N(4)-benzoyl-5-methyl-2'-deoxycytidine affects viral genome replication, in Vero Cells (PMID 15074711)
